Pathway figure: Epigallocatechin-3-gallate ameliorates hepatic damages by relieve FGF21 resistance and promotion of FGF21–AMPK pathway in mice fed a high fat diet
Paper: Epigallocatechin-3-gallate ameliorates hepatic damages by relieve FGF21 resistance and promotion of FGF21–AMPK pathway in mice fed a high fat diet. Yuanyuan Zhang, et al. Diabetol Metab Syndr. 2022;14:53. PMC9006476, F6
Automatic matches of the figure's words to Homo sapiens gene names (unchecked): GABPA, NFE2L2, FGFR1, FGFR2, FGFR3, FGFR4, FGFRL1, FGF21, PRKAA1, PRKAA2, PRKAB1, PRKAB2, PRKAG1, PRKAG2, PRKAG3

Caption: Schematic of the mechanism of EGCG in attenuating NAFLD. Lipotoxicity induced from HFD can induce ROS, and activating ROS and chronic inflammation suppress FGFR expression, leading to a compensatory increase in FGF21 synthesis and secretion. It can inhibit AMPK pathway and Nrf2 pathway. The damage was reversed after administration of EGCG
